Relations of Homo sapiens HPCAL1 in PhosphoSitePlus, through Pathway Commons

HPCAL1 has its phosphorylation controlled by PRKCQ [PMID 35403545].